4 reactions in ModelSEED biochemistry, ordered through shared intermediates.

1. rxn24556 | RXN-8005.c | IdB 1027 + UDP-GLUCOSE <=> UDP + H+ + cyanidin 5-O-beta-D-glucoside | EC 2.4.1.-; dG'0 -19.6 +/- 0.4 kcal/mol (eQuilibrator)
2. rxn24558 | RXN-8006.c | cyanidin 5-O-beta-D-glucoside + UDP-GLUCOSE => UDP + cyanidin-3,5-diglucoside | EC 2.4.1.-
3. rxn37342 | RXN-8005.c.metaexp.CPD-12575 | UDP-glucose + IdB 1027 <=> UDP + H+ + cyanidin 5-O-beta-D-glucoside | EC 2.4.1.-; dG'0 -19.0 +/- 0.5 kcal/mol (eQuilibrator)
4. rxn37343 | RXN-8006.c.metaexp.CPD-12575 | UDP-glucose + cyanidin 5-O-beta-D-glucoside => UDP + cyanidin-3,5-diglucoside | EC 2.4.1.-

The MetaCyc pathway above is rose anthocyanin biosynthesis I (via cyanidin 5-O-β-D-glucoside).
Classes: Anthocyanin Biosynthesis; Flavonoid Biosynthesis; Phenylpropanoid Derivative Biosynthesis; Secondary Metabolite Biosynthesis
Contained in: superpathway of anthocyanin biosynthesis (from cyanidin and cyanidin 3-O-glucoside)